Compound: Dihydro-NAME
KEGG compound C12418
Also called: Dihydro-nogalonic acid methyl ester

Properties
Formula: C21H18O8
Exact mass: 398.1002
Mol weight: 398.36

Reactions
Methyl nogalonate <=> Dihydro-NAME (R06678)

Pathways
Biosynthesis of type II polyketide products (map01057)

Cross-references
PubChem: 582808
ChEBI: 31486
J-GLOBAL: J1.203.620E
